octanoyl-[GcvH]:protein N-octanoyltransferase
EC 2.3.1.204
Class: Transferases > Acyltransferases > Transferring groups other than aminoacyl groups
Systematic name: [glycine cleavage system H]-N6-octanoyl-L-lysine:[lipoyl-carrier protein]-N6-L-lysine octanoyltransferase
Also called: LipL; octanoyl-[GcvH]:E2 amidotransferase; ywfL (gene name)

[Reaction]
[glycine cleavage system H]-N6-octanoyl-L-lysine + a [lipoyl-carrier protein] = glycine cleavage system H + a [lipoyl-carrier protein]-N6-octanoyl-L-lysine

[Reactions in KEGG]
Dihydrolipoylprotein + Lipoyl-carrier protein E2 <=> Glycine cleavage system H + Enzyme N6-(dihydrolipoyl)lysine (R12432)

[Substrates]
[glycine cleavage system H]-N6-octanoyl-L-lysine; [lipoyl-carrier protein]

[Products]
glycine cleavage system H; [lipoyl-carrier protein]-N6-octanoyl-L-lysine

[Pathways]
Lipoic acid metabolism (map00785)
Metabolic pathways (map01100)

[Comment]
In the bacterium Bacillus subtilis it has been shown that the enzyme catalyses the amidotransfer of the octanoyl moiety from [glycine cleavage system H]-N6-octanoyl-L-lysine (i.e. octanoyl-GcvH) to the E2 subunit (dihydrolipoamide acetyltransferase) of pyruvate dehydrogenase.

[Orthologs]
lipoyl-[GcvH]:protein N-lipoyltransferase (lipL, K16869)

[History]
EC 2.3.1.204 created 2012

[References]
Christensen QH et al. A novel amidotransferase required for lipoic acid cofactor assembly in Bacillus subtilis. Mol Microbiol 80:350-63 (2011) PMID:21338421
Martin N et al. A novel two-gene requirement for the octanoyltransfer reaction of Bacillus subtilis lipoic acid biosynthesis. Mol Microbiol 80:335-49 (2011) PMID:21338420
